IL-7: A promising adjuvant ensuring effective T cell responses and memory in combination with cancer vaccines?
IL-7: A promising adjuvant ensuring effective T cell responses and memory in combination with cancer vaccines?. Yue Zhao, et al. Front Immunol. 2022;13:1022808. PMC9650235, F3

IL-7/IL-7R signaling pathway. When IL-7 interacts with the IL-7R, the α chain and γ chain dimerize. JAK1 and JAK3 were recruited to IL-7Rα and γ chains, separately. After phosphorylation, JAK1 and JAK3 phosphorylate and activate the transcription factor STAT5, which further upregulates anti-apoptotic family genes expression and downregulates pro-apoptotic family genes expression via the JAK-STAT5 pathway. After the interaction of IL-7 and IL-7R, recruited p85 induces the phosphorylation of the cytoplasmic tail of the IL-7Rα chain, which further triggers the phosphorylation of the PI3K-AKT pathway. Activated PI3K-AKT signaling induces glucose metabolism regulator genes expression and impedes the expression of cell cycle suppressor p27kip1 via FOXO1. This figure is created with BioRender.com and smart.servier.com.

Automatic matches of the figure's words to Homo sapiens gene names (unchecked): JAK1, BAX, BAD, MCL1, JAK3, FOXO1
Automatic matches of the figure's words to Mus musculus gene names (unchecked): Ad, Jak1, Bax, Bad, Bc1, Mcl1, Jak3, Foxo1
